Target: STK38
Organism: Homo sapiens
Identifier: Q15208
Protein name: Serine/threonine-protein kinase 38

Regulation collected from pathway and interaction resources:
STK38 (Serine/threonine-protein kinase 38) activates STK38 [HINT, HPRD, HPRD-phos, Kinexus, PhosphoSite, SIGNOR, dbPTM, iPTMnet, phosphoELM; PMID 12493777, 29983373, 9774336, 12840024, 16135814, 19836237, 23897809, 26057687, 31690749, 16314523]
S100B (Protein S100-B) acts on STK38 [HINT, HPRD, REACH; PMID 14661952, 9774336, 12829239]
PLK1 (Serine/threonine-protein kinase PLK1) inhibits STK38 [PhosphoSite, REACH, SIGNOR, Sparser; PMID 26057687, 31185650]
STK24 (Serine/threonine-protein kinase 24) activates STK38 [RLIMS-P, SIGNOR, dbPTM, iPTMnet; PMID 16314523, 12493777]
STK4 (Serine/threonine-protein kinase 4) activates STK38 [HPRD, PhosphoSite, REACH, SIGNOR, Sparser, Wang, iPTMnet, phosphoELM; PMID 19062280, 24747552]
GSK3B (Glycogen synthase kinase-3 beta) inhibits STK38 [PhosphoSite, REACH, RLIMS-P, SIGNOR, iPTMnet; PMID 22142472]
MAP3K2 (Mitogen-activated protein kinase kinase kinase 2) activates STK38 [PhosphoSite, SIGNOR, Sparser; PMID 31690749]
MST1 (Hepatocyte growth factor-like protein) acts on STK38 [REACH, iPTMnet; PMID 28137909]
PRKACA (cAMP-dependent protein kinase catalytic subunit alpha) inhibits STK38 [PhosphoSite, SIGNOR, iPTMnet; PMID 22142472]
Signalling regulators without a cited paper, each activates STK38: MOB4, RASSF1 [Wang]
AR (Androgen receptor) regulates transcription of STK38 [HTRIdb; PMID 20610535]
FOXP3 (Forkhead box protein P3) regulates transcription of STK38 [HTRIdb; PMID 20554955]
Phosphorylation at Ser6 by GSK3B [PhosphoSite, REACH, RLIMS-P; PMID 22142472]
Phosphorylation at Thr7 by PLK1 [PhosphoSite, REACH, Sparser; PMID 26057687, 31185650]; GSK3B [PhosphoSite, REACH; PMID 22142472]
Phosphorylation at Ser10 by PRKACA [PhosphoSite, SIGNOR; PMID 22142472]
Phosphorylation at Ser11 by PRKACA [PhosphoSite, SIGNOR; PMID 22142472]
Phosphorylation at Thr74 by STK38 [HPRD, KEA, PhosphoSite, SIGNOR; PMID 12493777]
Phosphorylation at Ser91 by MAP3K2 [PhosphoSite, SIGNOR, Sparser; PMID 31690749]
Phosphorylation at Thr183 by PLK1 [PhosphoSite, REACH, SIGNOR, Sparser; PMID 26057687, 31185650]
Phosphorylation at Ser281 by STK38 [HPRD, KEA, PhosphoSite, RLIMS-P, SIGNOR, phosphoELM; PMID 12493777, 16314523, 26387716]
Phosphorylation at Thr407 by PLK1 [PhosphoSite, REACH, SIGNOR, Sparser; PMID 26057687, 31185650]
Phosphorylation at Thr444 by STK38 [HPRD, KEA, PhosphoSite, RLIMS-P, SIGNOR, phosphoELM; PMID 12493777, 12840024]; STK24 [RLIMS-P, SIGNOR, dbPTM; PMID 16314523, 12493777]; STK4 [HPRD, PhosphoSite, REACH, SIGNOR, Sparser, phosphoELM; PMID 19062280, 24747552]
Binding partners, no direction known: MOB1A [HINT, SPIKE; PMID 15197186, 25852190, 17145710]

Intercellular roles and location: intracellular, receptor